Pathway figure: ECE-1 activity determines differential recycling fate of CRF1 upon Ucn1- or CRF-stimulation depending on agonist dose
Paper: Endothelin-Converting Enzyme-1 Actions Determine Differential Trafficking and Signaling of Corticotropin-Releasing Factor Receptor 1 at High Agonist Concentrations. Burcu Hasdemir, et al. Mol Endocrinol. 2012 Apr;26(4):681-695. PMC3327357, F9

Caption: ECE-1 activity determines differential recycling fate of CRF1 upon Ucn1- or CRF-stimulation depending on agonist dose. 1, CRF or Ucn1 binds and activates CRF1. 2, βARR transiently associate with the receptor to mediate desensitization. 3, CRF1 is endocytosed to Rab5 containing early endosomes. 4, Under low agonist conditions, ECE-1 facilitates dissociation of the ligands from CRF1, allowing CRF1 to recycle and resensitize. 5, Under high agonist conditions, ECE-1 facilitates removal of Ucn1 from CRF1, thereby causing Ucn1-mediated receptor to recycle and resensitize. CRF then dissociates from CRF1 by an ECE-1 independent mechanism (presumably by an unknown peptidase?) that allows the freed receptor to recycle and resensitize. 6, Rab11 knockdown studies suggest that CRF1 recycles and resensitizes via a Rab11-dependent pathway. The question mark (?) indicates that we did not test this at a low agonist concentration. 7, Recycled CRF1 is available for resensitization by CRF or Ucn1. 8, ECE-1 is also present at the plasma membrane and gets constitutively shuttled between the plasma membrane and endosomes. 9, At low/basal agonist concentrations, ECE-1 activity regulates both Ucn1- and CRF-mediated Ca2+signaling, whereas ECE-1 does not appear to affect Gαs-coupled CRF1 and downstream cAMP signaling. 10, At high/pathophysiological agonist concentrations, ECE-1 activity regulates Ucn1-, but not CRF-mediated Ca2+signaling, whereas ECE-1 does not appear to affect CRF1-mediated cAMP signaling. memb., Membrane.
